Photosynthesis in Streptomyces coelicolor A3(2)
Subsystem of Sco-GEM, a genome-scale metabolic model of Streptomyces coelicolor A3(2). It holds 1 reaction and 1 gene.
The model file names no subsystems; reactions are grouped by the subsystem or pathway that their identifiers have in BiGG, VMH, KEGG or MetaCyc, so a group may be only a fragment of its pathway.

reaction | equation | compartment | EC | gene rule | PMID
putative ferredoxin/ferredoxin-NADP reductase | 2 Oxidized ferredoxin + NADPH -> 2 Reduced ferredoxin + H+ + NADP+ | cytoplasm | 1.18.1.2 | SCF15.02 [SCO0681] | -